Target: IGFL3
Organism: Homo sapiens
Identifier: Q6UXB1
Protein name: Insulin growth factor-like family member 3

Regulation collected from pathway and interaction resources:
- Signalling regulators without a cited paper, each inhibits IGFL3: IGFBP1, IGFBP2, IGFBP3, IGFBP4, IGFBP5, IGFBP6 [CellChatDB-cofactors]

Intercellular roles and location: extracellular, ligand, secreted